Proposed mechanism of action of the erythroid regulator ERFE
Molecular liaisons between erythropoiesis and iron metabolism. Leon Kautz, et al. Blood. 2014 Jul 24;124(4):479-482. PMC4110655, F2

Proposed mechanism of action of the erythroid regulator ERFE. After blood loss, decreased oxygen delivery is sensed in the kidneys, stabilizing HIF and inducing EPO production. Binding of EPO to its receptors on erythroid progenitors in the bone marrow and the spleen leads to the rapid production of ERFE via the JAK2/STAT5 signaling pathway. ERFE is then secreted into the circulation and acts directly on hepatocytes to signal for hepcidin suppression in order to increase the iron flow into plasma for new red blood cell synthesis.

Text mining of the figure suggests these Homo sapiens genes: EPO, JAK2, ERFE
